Target: FZD6
Class: G protein-coupled receptor
Family: Class Frizzled GPCRs
Genes: human FZD6; mouse Fzd6; rat Fzd6

Ligands:
Endogenous: Wnt-3a [WNT3A] (agonist; human; PMID 21665003, 21128903)
Endogenous: Wnt-4 [WNT4] (agonist; human; PMID 21541287, 15265686)
Endogenous: Wnt-5a [WNT5A] (agonist; human; PMID 21665003)
SAG1.3 (agonist, partial agonist; pKd 5.6; human; PMID 31964872)